C1x-C2x:*-*:C1x+C2y-C1x+C2y; C2x-C1x:*-*:C2y+C5x-C2y+C1y; C5x-C1y:*-*:C1x+C2x+O5x-C1x+C1x+O1a
KEGG reaction class RC00146 (atom-type changes at the reaction centre, the different atoms and the matched atoms)

## Substrate-product pairs
Cholesterol / Cholest-4-en-3-one
Androstenedione / Dehydroepiandrosterone
Progesterone / Pregnenolone
Testosterone / Androstenediol
Cortisol / 11beta,17alpha,21-Trihydroxypregnenolone
17alpha-Hydroxyprogesterone / 17alpha-Hydroxypregnenolone
11-Deoxycorticosterone / 21-Hydroxypregnenolone
16alpha-Hydroxydehydroepiandrosterone / 16alpha-Hydroxyandrost-4-ene-3,17-dione
17alpha,21-Dihydroxypregnenolone / 11-Deoxycortisol
22alpha-Hydroxy-campesterol / (22S)-22-Hydroxycampest-4-en-3-one
(22R,23R)-22,23-Dihydroxycampesterol / (22R,23R)-22,23-Dihydroxy-campest-4-en-3-one

## Reactions
Cholesterol + Oxygen <=> Cholest-4-en-3-one + Hydrogen peroxide (R01459)
Dehydroepiandrosterone + NAD+ <=> Androstenedione + NADH + H+ (R01837)
Pregnenolone + NAD+ <=> Progesterone + NADH + H+ (R02216)
Testosterone + H+ + NADH <=> Androstenediol + NAD+ (R02499)
Cortisol + H+ + NADH <=> 11beta,17alpha,21-Trihydroxypregnenolone + NAD+ (R02840)
17alpha-Hydroxypregnenolone + NAD+ <=> 17alpha-Hydroxyprogesterone + NADH + H+ (R03327)
21-Hydroxypregnenolone + NAD+ <=> 11-Deoxycorticosterone + NADH + H+ (R04163)
16alpha-Hydroxyandrost-4-ene-3,17-dione + H+ + NADH <=> 16alpha-Hydroxydehydroepiandrosterone + NAD+ (R04678)
11-Deoxycortisol + H+ + NADH <=> 17alpha,21-Dihydroxypregnenolone + NAD+ (R04849)
22alpha-Hydroxy-campesterol + [Reduced NADPH---hemoprotein reductase] + Oxygen <=> (22S)-22-Hydroxycampest-4-en-3-one + [Oxidized NADPH---hemoprotein reductase] + 2 H2O (R07446)
(22R,23R)-22,23-Dihydroxycampesterol <=> (22R,23R)-22,23-Dihydroxy-campest-4-en-3-one (R07789)
Cholesterol + NAD+ <=> Cholest-4-en-3-one + NADH + H+ (R09920)

## Pathways
Steroid hormone biosynthesis (rn00140)
Brassinosteroid biosynthesis (rn00905)
Steroid degradation (rn00984)
Metabolic pathways (rn01100)
Biosynthesis of secondary metabolites (rn01110)
Microbial metabolism in diverse environments (rn01120)

## Orthologs
3beta-hydroxy-Delta5-steroid dehydrogenase / steroid Delta-isomerase [EC:1.1.1.145 5.3.3.1] (K00070)
cholesterol oxidase [EC:1.1.3.6] (K03333)
3beta,22alpha-dihydroxysteroid 3-dehydrogenase [EC:1.14.19.79] (K09588)
3beta-hydroxy-Delta5-steroid dehydrogenase / steroid Delta-isomerase [EC:1.1.1.145 5.3.3.1] (K16045)
